MetaCyc pathway: glycerol degradation I

2 reactions in ModelSEED biochemistry, ordered through shared intermediates.

1. rxn00615 | ATP:glycerol 3-phosphotransferase | ATP + Glycerol <=> ADP + H+ + Glycerol-3-phosphate | EC 2.7.1.30; dG'0 -3.1 +/- 0.5 kcal/mol (eQuilibrator)
2. rxn26196 | anaerobic glycerol-3-phosphate dehydrogenase | Glycerol-3-phosphate + ETR-Quinones <=> Glycerone-phosphate + ETR-Quinols | EC 1.1.5.3

Classes: Glycerol Degradation; Alcohol Degradation; Fatty Acid and Lipid Degradation; Degradation/Utilization/Assimilation

Contained in: glycerol and glycerophosphodiester degradation